Camta2 (MGI:MGI:2135957)
GO-CAM causal activity model. Organism: Mus musculus.

Annotated activities:
- Camta2 has chromatin binding [GO_REF:0000008]
- Camta2 has histone deacetylase binding [GO_REF:0000008]
- Camta2 acts causally upstream of or within positive regulation of transcription by RNA polymerase II [GO_REF:0000008]
- Camta2 acts causally upstream of or within regulation of transcription by RNA polymerase II [GO_REF:0000008]
- Camta2 acts causally upstream of or within cardiac muscle hypertrophy in response to stress [GO_REF:0000008]
- Camta2 has sequence-specific DNA binding [PMID 25049392]
- Camta2 has transcription factor binding [GO_REF:0000008]
Other statements:
- Camta2 (located in nucleus) [GO_REF:0000008]